Proposed mechanism
Akt-GSK3β-mPTP pathway regulates the mitochondrial dysfunction contributing to odontoblasts apoptosis induced by glucose oxidative stress. Danni Wu, et al. Cell Death Discov. 2022;8:168. PMC8983683, F7

Glucose oxidase-induced mitochondrial oxidative damage via the Akt-GSK3β-mPTP signaling pathway to exacerbate mDPC6T cells from apoptosis.
